Candidate Homo sapiens genes, from OCR of the figure and alias matching: MST1, SAV1, LATS1, LATS2, RHO, VGLL4, TEAD1, TEAD2, TEAD4, TEAD3

Caption: Regulation of the core components of the Hippo signaling pathway.Abbreviation: ER, estrogen receptor.
Paper: The role of Hippo signal pathway in breast cancer metastasis. Changran Wei, et al. Onco Targets Ther. 2018;11:2185-2193. PMC5909795, F1
Pathway figure: Regulation of the core components of the Hippo signaling pathway.Abbreviation: ER, estrogen receptor
